Reaction: L-Serine + L-Homocysteine <-> H2O + L-Cystathionine (SABIO-RK)

Aeropyrum pernix: cystathionine beta-synthase (EC 4.2.1.22).
  L-Homocysteine + L-Serine => H2O + L-Cystathionine; rate law Michaelis-Menten; recombinant; pH 8.3, 85 °C; kcat 0.7 s^-1, concentration(L-Serine) 0.0025 to 0.03 M, Km(L-Serine) 0.008 M, concentration(unknown compound) 0.067 mg/ml, concentration(L-Homocysteine) 0.0015 M
  L-Serine + L-Homocysteine => H2O + L-Cystathionine; rate law Michaelis-Menten; recombinant; pH 8.3, 85 °C; concentration(unknown compound) 0.067 mg/ml, kcat 0.7 s^-1, concentration(L-Serine) 0.03 M, concentration(L-Homocysteine) 0.00015 to 0.0015 M, Km(L-Homocysteine) 0.00051 M
Homo sapiens: cystathionine beta-synthase (EC 4.2.1.22), CBS (P35520). Source: Production of the Neuromodulator H2S by Cystathionine beta-Synthase via the Condensation of Cysteine and Homocysteine (PMID 15520012).
  L-Homocysteine + L-Serine => L-Cystathionine + H2O; recombinant; pH 8.6, 37 °C; Vmax 0.0001686 ± 5.483e-06 mol s^-1 g^-1, kcat 10.2 s^-1, Km(L-Serine) 0.00174 ± 0.00023 M, concentration(L-Homocysteine) 0.01 M, concentration(L-Serine) 0 to 0.04 M, kcat/Km(L-Serine) 5900 M^-1 s^-1
Homo sapiens: cystathionine beta-synthase (EC 4.2.1.22), CBS (P35520). Source: Redox regulation and reaction mechanism of human cystathionine-beta-synthase: a PLP-dependent hemesensor protein (PMID 15581573).
  L-Serine + L-Homocysteine => L-Cystathionine + H2O; pH 8.6, 37 °C; Vmax 4.417e-05 mol s^-1 g^-1, Km(L-Homocysteine) 0.005 ± 0.0009 M, kcat 2.8 s^-1, Km(L-Serine) 0.002 ± 0.0003 M
  L-Homocysteine + L-Serine => H2O + L-Cystathionine
  L-Serine + L-Homocysteine => H2O + L-Cystathionine; activated by S-Adenosyl-L-methionine; rate law Allosteric activation (V-type); pH 8.6, 37 °C; Activation constant(S-Adenosyl-L-methionine) 7.4e-06 M, concentration(S-Adenosyl-L-methionine) 0.00038 M, Km(L-Serine) 0.002 ± 0.0003 M, Km(L-Homocysteine) 0.005 ± 0.0009 M, Vmax 8.194e-05 mol s^-1 g^-1, kcat 5.2 s^-1
Homo sapiens: cystathionine beta-synthase (EC 4.2.1.22), CBS (P35520). Source: Purification and properties of cystathionine beta-synthase from human liver. Evidence for identical subunits (PMID 681363).
  L-Homocysteine + L-Serine => H2O + L-Cystathionine; tissue liver; cofactor Pyridoxal phosphate; rate law Michaelis-Menten; pH 8.6, 37 °C; Km(L-Serine) 0.00115 M, concentration(unknown compound) 0 to 0.5 mg/ml, concentration(L-Serine) 0 to 0.01 M, concentration(Pyridoxal phosphate) 0.00025 M, Vmax 0.002667 katal g^-1, concentration(L-Homocysteine) 0.01 M
  L-Serine + L-Homocysteine => L-Cystathionine + H2O; tissue liver; cofactor Pyridoxal phosphate; rate law Michaelis-Menten; pH 8.6, 37 °C; concentration(L-Homocysteine) 0 to 0.01 M, Km(L-Homocysteine) 0.00059 M, concentration(Pyridoxal phosphate) 0.00025 M, Vmax 0.002667 katal g^-1, concentration(unknown compound) 0 to 0.5 mg/ml, concentration(L-Serine) 0.01 M
Homo sapiens: cystathionine beta-synthase (EC 4.2.1.22), CBS (P35520). Source: Trypsin cleavage of human cystathionine beta-synthase into an evolutionarily conserved active core: structural and functional consequences (PMID 9675031).
  L-Serine + L-Homocysteine => L-Cystathionine + H2O; tissue liver; rate law Michaelis-Menten; recombinant; pH 8.6, 37 °C; kcat 6 s^-1, kcat/Km(L-Serine) 2000 M^-1 s^-1, concentration(L-Serine) 5e-06 to 0.0064 M, Km(L-Serine) 0.003 M, concentration(L-Homocysteine) 0.005 M
  L-Serine + L-Homocysteine => H2O + L-Cystathionine; tissue liver; activated by S-Adenosyl-L-methionine; rate law Michaelis-Menten; recombinant; pH 8.6, 37 °C; concentration(L-Homocysteine) 0.005 M, kcat 20.5 s^-1, concentration(L-Serine) 5e-06 to 0.0064 M, kcat/Km(L-Serine) 8600 M^-1 s^-1, Km(L-Serine) 0.0024 M
  L-Homocysteine + L-Serine => L-Cystathionine + H2O; tissue liver; rate law Michaelis-Menten; recombinant; pH 8.6, 37 °C; concentration(L-Homocysteine) 0.005 M, kcat/Km(L-Serine) 2600 M^-1 s^-1, Km(L-Serine) 0.0027 M, concentration(L-Serine) 5e-06 to 0.0064 M, kcat 6.7 s^-1
  L-Serine + L-Homocysteine => L-Cystathionine + H2O; tissue liver; rate law Michaelis-Menten; recombinant; pH 8.6, 37 °C; concentration(L-Serine) 0.005 M, concentration(L-Homocysteine) 6e-06 to 0.0064 M, Km(L-Homocysteine) 0.0015 M, kcat/Km(L-Homocysteine) 3900 M^-1 s^-1, kcat 6 s^-1
  L-Homocysteine + L-Serine => H2O + L-Cystathionine; tissue liver; activated by S-Adenosyl-L-methionine; rate law Michaelis-Menten; recombinant; pH 8.6, 37 °C; concentration(L-Serine) 0.005 M, kcat 20.5 s^-1, concentration(L-Homocysteine) 6e-06 to 0.0064 M, kcat/Km(L-Homocysteine) 1.27e+04 M^-1 s^-1, Km(L-Homocysteine) 0.0016 M
  L-Serine + L-Homocysteine => H2O + L-Cystathionine; tissue liver; rate law Michaelis-Menten; recombinant; pH 8.6, 37 °C; Km(L-Homocysteine) 0.0005 M, kcat/Km(L-Homocysteine) 1.25e+04 M^-1 s^-1, concentration(L-Serine) 0.005 M, concentration(L-Homocysteine) 6e-06 to 0.0064 M, kcat 6.7 s^-1
Rattus norvegicus: cystathionine beta-synthase (EC 4.2.1.22).
  L-Homocysteine + L-Serine => L-Cystathionine + H2O; rate law Michaelis-Menten; pH 8.3, 37 °C; Km(L-Homocysteine) 0.02 M, concentration(L-Homocysteine) 0 to 0.154 M, concentration(L-Serine) 0.099 M, Vmax 2.722e-05 mol s^-1 g^-1
  L-Homocysteine + L-Serine => H2O + L-Cystathionine; rate law Michaelis-Menten; pH 8.3, 37 °C; concentration(L-Serine) 0 to 0.099 M, Km(L-Serine) 0.0083 M, concentration(L-Homocysteine) 0.154 M, Vmax 2.722e-05 mol s^-1 g^-1
  L-Homocysteine + L-Serine => H2O + L-Cystathionine; rate law Michaelis-Menten; pH 8.3, 37 °C; concentration(L-Homocysteine) 0.154 M, Km(L-Serine) 0.0083 M, Vmax 4.361e-05 mol s^-1 g^-1, concentration(L-Serine) 0 to 0.099 M
  L-Serine + L-Homocysteine => H2O + L-Cystathionine; rate law Michaelis-Menten; pH 8.3, 37 °C; concentration(L-Serine) 0.099 M, concentration(L-Homocysteine) 0 to 0.154 M, Km(L-Homocysteine) 0.02 M, Vmax 4.361e-05 mol s^-1 g^-1
Saccharomyces cerevisiae: cystathionine beta-synthase (EC 4.2.1.22).
  H2O + L-Cystathionine => L-Serine + L-Homocysteine; rate law Michaelis-Menten; recombinant; pH 8.6, 37 °C; kcat/Km(L-Cystathionine) 7500 ± 400 M^-1 s^-1, concentration(L-Cystathionine) 1.5e-05 to 0.004 M, concentration(unknown compound) 6.4e-07 M, kcat 1.03 ± 0.02 s^-1
  L-Serine + L-Homocysteine => H2O + L-Cystathionine; rate law Ping Pong (modified); recombinant; pH 8.6, 37 °C; concentration(L-Serine) 5e-05 to 0.18 M, kcat 17 ± 1 s^-1, Kd(L-Serine) 1.39e-05 ± 4e-07 M, Ki(L-Homocysteine) 0.001 ± 0.0004 M, Ki(L-Homocysteine) 0.015 ± 0.007 M, concentration(unknown compound) 2.6e-08 to 2.5e-05 M, kcat/Km(L-Serine) 2.5e+04 ± 6000 M^-1 s^-1, concentration(L-Homocysteine) 2.5e-05 to 0.015 M, kcat/Km(L-Homocysteine) 8e+04 ± 1e+04 M^-1 s^-1